Organism: Homo sapiens
Source: PhosphoSitePlus regulatory sites

Modified sites with a known effect (3):
- Y8 phosphorylation: MAQFDTEyQRLEASY | function: molecular association, regulation | process: autophagy, induced | protein binding: AP1B1 (induced); AP1M2 (induced) | PMID 27934868
- S14 phosphorylation: EYQRLEAsYSDSPPG | process: autophagy, induced | PMID 27934868
- S761 phosphorylation: QSIPRSAsYPCAAPR | function: molecular association, regulation | process: autophagy, induced | protein binding: 14-3-3 zeta (induced) | PMID 25266655

Protein: ATG9A (autophagy related 9A)
Protein type: Autophagy; Membrane protein, integral; Membrane protein, multi-pass; Vesicle
UniProt: Q7Z3C6
